Candidate Homo sapiens genes, from OCR of the figure and alias matching: ATF6, EIF2A, XBP1, ATF4

Caption: ER-resident proteins IRE1, PERK, and ATF6 sense ER stress and deliver distinct signals from the ER to the cytosol. Under normal conditions, Grp78 binds to the ER luminal domains of sensor proteins and inhibits their activation. However, Grp78 dissociates from the sensors in response to ER stress and binds to unfolded proteins, leading to activation of the sensors. (A) IRE1 pathway; IRE1 has Ser/Thr kinase and RNase domain in the cytoplasmic region, and ER stress induces IRE1 oligomerization and autophosphorylation of the kinase domain. The RNase domain of activated IRE1 performs unconventional splicing and cleaves 26 intronic nucleotides from XBP1 mRNA in mammalian cells. This splicing induces a translational frame-shift, and the truncated XBP1 mRNA encodes XBP1s, which contains a new carboxyl terminus. As a transcription factor, XBP1s activates UPR-related genes including ER chaperones, ERAD components, and lipid-biosynthetic enzymes. (B) PERK pathway; PERK is a protein Ser/Thr kinase that undergoes oligomerization and autophosphorylation of the kinase domain under conditions of ER stress. Activated PERK phosphorylates eIF2α at serine 51, resulting in general inhibition of protein translation. However, phosphorylated eIF2α selectively increases the translation of ATF4, which upregulates CHOP and GADD34 mRNA. As a negative feedback mechanism, GADD34 promotes dephosphorylation of eIF2α to restore protein synthesis following elimination of ER stress. However, failure to alleviate ER stress leads to CHOP-mediated apoptosis. (C) ATF6 pathway; ATF6 has a bZIP domain in the cytosol and translocates from the ER to the Golgi apparatus under ER stress. ATF6 is then cleaved by the proteases S1P and S2P to produce the aminoterminus of ATF6 (ATF6-N), which then migrates to the nucleus and upregulates target genes encoding ER chaperones, ERAD components, and XBP1. RNase, endoribonuclease; XBP1, X-box binding protein 1; eIF2α, α-subunit of eukaryotic translation initiation factor 2; ATF4, activating transcription factor 4; CHOP, C/EBP homologous protein; GADD34, growth arrest and DNA damage-inducible protein 34; S1P, site-1 protease.
Paper: Roles of Endoplasmic Reticulum Stress in Immune Responses. Jae-Seon So. Mol Cells. 2018 Aug 31;41(8):705-716. PMC6125421, F2
Pathway figure: Signaling pathways of the unfolded protein response
